Coenzyme F420 hydrogenase (SEED subsystem)

A scenario is the conversion of a defined substrate into a defined product. Each reaction list is pooled over the scenarios named above it and their alternative paths, so a single conversion may use only some of its reactions.

Scenario: Coenzyme F420 hydrogenase
  Reduced coenzyme F420 => Coenzyme F420 + H2 (EC 1.12.98.1)